(S)-allantoin degradation in Salmonella paratyphi A (strain AKU_12601)

Class: Nitrogen metabolism

Member: Ureidoglycolate lyase, gene allA (SSPA2051), UniProt B5BD17, EC 4.3.2.3
  (S)-ureidoglycolate = urea + glyoxylate [RHEA:11304]
  Cofactors: Ni(2+)
  Function: Catalyzes the catabolism of the allantoin degradation intermediate (S)-ureidoglycolate, generating urea and glyoxylate. Involved in the utilization of allantoin as nitrogen source.
  Evidence for the pathway: by sequence model

Sub-pathway: allantoate from (S)-allantoin
Step 1 of 1: Allantoinase, gene allB (SSPA2045), UniProt B5BD11, EC 3.5.2.5
  (S)-allantoin + H2O = allantoate + H(+) [RHEA:17029]
  Cofactors: Zn(2+)
  Evidence for the pathway: by sequence model
